NKD (Naked cuticle homologs)
Signalling relations curated in SPIKE. Organism: Homo sapiens.
Nkds are Dishevelled (see DVL1) -binding protein that functions as a negative regulator of the Wnt (see WNT1)-beta-catenin )-Tcf (s) signaling pathway

Family with members: NKD1, NKD2
Interacts with: DVL1 [PMID 10693810, 11356022, 12354775, 14636582]